Regulon: Fur regulon
Species: Listeria monocytogenes EGD-e
Database: CollecTF
Regulator gene: Q8Y5U9, Fur family transcriptional regulator

Repressed targets (23):
Operon lmo2180 to lmo2186
  - lmo2180, hypothetical protein: site GACAATGATAATCATTATC at NC_003210.1:2274858-2274876, Ad-hoc quantitative phenotype observation, GFP Promoter Fusion, qRT-PCR [RNA], Visual sequence inspection, Western blot (quantitative) expression analysis, PMID 15661014; site GATAATCATTATCAATTAA at NC_003210.1:2274852-2274870, DNA-array expression analysis, Northern blot, PSSM site search, qRT-PCR [RNA], PMID 19933349
  - lmo2181, hypothetical protein
  - lmo2182, ferrichrome ABC transporter ATP-binding protein
  - lmo2183, ferrichrome ABC transporter permease
  - lmo2184, ferrichrome ABC transporter substrate-binding protein
  - lmo2185
  - lmo2186
Operon lmo2105 to lmo2104
  - lmo2105, ferrous iron transport protein B: site GATAATGATTATCATGTTC at NC_003210.1:2184069-2184087, DNA-array expression analysis, PSSM site search, PMID 19933349
  - lmo2104
Operon lmo1960 to lmo1959
  - fhuC (lmo1960), ferrichrome ABC transporter ATP-binding protein: site GATAATAATTCTCAGTTAG at NC_003210.1:2034548-2034566, DNA-array expression analysis, PSSM site search, PMID 19933349; site GATAATCATTCTCAATGGT at NC_003210.1:2034646-2034664, DNA-array expression analysis, PSSM site search, qRT-PCR [RNA], PMID 19933349
  - fhuG (lmo1957), ferrichrome ABC transporter permease: site GATAATTATTATCACTTAA at NC_003210.1:2033523-2033541, DNA-array expression analysis, PSSM site search, PMID 19933349
  - fhuB (lmo1958), ferrichrome ABC transporter permease
  - lmo1959, ferrichrome-binding protein
- fur (lmo1956), Fur family transcriptional regulator: site GATAATGATGATAATTTAG at NC_003210.1:2031235-2031253, DNA-array expression analysis, Northern blot, PSSM site search, qRT-PCR [RNA], PMID 19933349
- lmo1131, ABC transporter ATP-binding protein: site GACAATGAGAATCATTATC at NC_003210.1:1164068-1164086, DNA-array expression analysis, PSSM site search, PMID 19933349
- lmo1007: site GATAATCATTTTCAGTTAG at NC_003210.1:1038282-1038300, DNA-array expression analysis, PSSM site search, PMID 19933349
- fri (lmo0943), non-heme iron-binding ferritin: site GATAATCATTATAAAATAG at NC_003210.1:979027-979045, DNA-array expression analysis, PSSM site search, PMID 19933349
- lmo0541, ABC transporter substrate-binding protein: site GATAATGAAAATCATTTTC at NC_003210.1:581060-581078, DNA-array expression analysis, PSSM site search, PMID 19933349
- lmo0485: site GATAACGTTTATCATTTAA at NC_003210.1:520929-520947, DNA-array expression analysis, PSSM site search, qRT-PCR [RNA], PMID 19933349
Operon lmo0367 to lmo0365
  - lmo0367, hypothetical protein: site GATAATCATTTTCAATTAG at NC_003210.1:391566-391584, DNA-array expression analysis, PSSM site search, PMID 19933349
  - lmo0366, hypothetical protein
  - lmo0365, hypothetical protein
- lmo0362, hypothetical protein: site GATAATGATTATCATTTTC at NC_003210.1:389742-389760, DNA-array expression analysis, PSSM site search, PMID 19933349
